Decoding the Phosphatase Code: Regulation of Cell Proliferation by Calcineurin
Decoding the Phosphatase Code: Regulation of Cell Proliferation by Calcineurin. Takahiro Masaki, et al. Int J Mol Sci. 2022 Feb;23(3):1122. PMC8835043, F2

A new role of calcineurin in cell proliferation. (a) CaN regulates the stability and transcription of Cyclin D1. Phosphorylation of Thr286 of cyclin D1 promotes polyubiquitination and the subsequent degradation of cyclin D1. CaN stabilizes cyclin D1 by dephosphorylating the Thr286 of cyclin D1. Furthermore, NFAT activated by CaN induces the transcription of cyclin D1. Thus, CaN contributes to cancer cell proliferation by regulating the stability and transcription of cyclin D1. (b) Calcineurin regulates the stability and activity of Erα. Phosphorylation of Ser294 of ERα promotes polyubiquitination by the E3 ligase E6AP and the subsequent degradation of ERα. By dephosphorylating the Ser294 of ERα, CaN releases E6AP from ERα and stabilizes ERα (left). Furthermore, CaN activates the Akt-mTOR pathway via the phosphorylation of Ser118 of ERα (right). Thus, CaN contributes to the proliferation of cancer cells by regulating the stability and activity of ERα.
